# Early-onset progressive encephalopathy
KEGG disease H02472
Category: Nervous system disease

Early-onset progressive encephalopathy with brain atrophy and spasticity (PEBAS) is caused by mutations in TRAPPC12. Changes in Golgi morphology, membrane trafficking dysfunction, and mitotic delay were reported in fibroblasts of patients.Early-onset progressive encephalopathy with episodic rhabdomyolysis (PEERB) is caused by mutations in TRAPPC2L. Both TRAPPC2L and TRAPPC12 are members of the TRAPP protein complex, which functions in membrane trafficking.

Genes
- (PEBAS) TRAPPC12 (trafficking protein particle complex subunit 12)
- (PEERB) TRAPPC2L (trafficking protein particle complex subunit 2L)

Subgroups
- Early-onset progressive encephalopathy with brain atrophy and spasticity (PEBAS)
- Early-onset progressive encephalopathy with episodic rhabdomyolysis (PEERB)

Classification
- Human diseases in ICD-11 classification > 08 Diseases of the nervous system > Epilepsy or seizures > 8A62  Epileptic encephalopathies

Cross-references
- ICD-11: 8A62.Y
- OMIM: 617669 618331

References
- Milev MP et al. Mutations in TRAPPC12 Manifest in Progressive Childhood Encephalopathy and Golgi Dysfunction. Am J Hum Genet 101:291-299 (2017) doi:10.1016/j.ajhg.2017.07.006
- Milev MP et al. Bi-allelic mutations in TRAPPC2L result in a neurodevelopmental disorder and have an impact on RAB11 in fibroblasts. J Med Genet 55:753-764 (2018) doi:10.1136/jmedgenet-2018-105441
